Curated chemical-gene interactions, Comparative Toxicogenomics Database
Organism: Cavia porcellus

Interactions in context:
- the compound metabolite binds to and results in decreased activity of OPRD1 protein (PMID 17142049)
- the compound binds to and results in increased activity of OPRM1 protein (PMID 17142049)
- the compound metabolite binds to and results in decreased activity of OPRM1 protein (PMID 17142049)

Compound: endomorphin 1 (MeSH C105293)
